The lincomycin A biosynthetic pathway
Recent advances in lincosamide biosynthetic studies. Yi Yang, et al. J Antibiot (Tokyo). 2025 Nov 25;79(3). PMC12945683, F2

Regulation of the lincomycin A biosynthetic pathway. a PPL is biosynthesized via 4 – 7 from L-DOPA which is in turn derived from L-tyrosine. b Octulose 8-phophate formation and subsequent derivatization into thiooctose via 7 – 16. c condensation of 17 with PPL and S-functionalization of 18 to generate lincomycin A via 19 – 23. Positive regulators are highlighted in green and negative regulators are highlighted in red
